Organism: Mus musculus
Source: PhosphoSitePlus regulatory sites

Modified sites with a known effect (1):
- S68 phosphorylation: GSPISCFsPSNFSVR | domain Innexin | function: activity, induced; intracellular localization; protein conformation | process: cell differentiation, induced; signaling pathway regulation | note: osteoblast differentiation | PMID 31822768

Protein: Panx3 (pannexin 3)
Protein type: Cell adhesion; Membrane protein, integral; Membrane protein, multi-pass
UniProt: Q8CEG0
